Organism: Homo sapiens
Assembly: Heterodimer

Components:
- CCND1 (G1/S-specific cyclin-D1, UniProt P24385), 1 copy
- CDK6 (Cyclin-dependent kinase 6, UniProt Q00534), 1 copy

EC: 2.7.11.22
Rhea reactions: RHEA:17989, RHEA:46608
ChEMBL targets: CHEMBL2111455
Evidence: physical interaction evidence used in manual assertion (ECO:0000353); intact:EBI-375368
References: PMID 8114739

Complex: Cyclin D1-CDK6 complex
Complex Portal accession: CPX-2014

Cyclin-dependent protein kinase complex. Required for G1 to S phase transition of the mitotic cell cycle. Phosphorylation of Rb proteins by cyclin D:CDK6 complexes leads to their partial inactivation which allows transcription of E2F-controlled genes such as cyclin E1, which activates the downstream Cdk2 kinase. Complex formation enables substrate binding to the kinase, leads to a rearrangement of the catalytic site and exposes Thr-177 of CDK6 for phosphorylation and subsequent activation.

Gene Ontology: cyclin D1-CDK6 complex (GO:0097131); G1/S transition of mitotic cell cycle (GO:0000082); cyclin-dependent protein serine/threonine kinase activity (GO:0004693)